Lysine-sensitive aspartokinase 3 (lysC, b4024, UniProt P08660); also called Aspartate kinase III, AKIII, Lysine-sensitive aspartokinase III

Organism: Escherichia coli K-12 MG1655
EC: 2.7.2.4
General function: Involved in amino acid binding
Specific function: ATP + L-aspartate = ADP + 4-phospho-L- aspartate

Reactions:
L-Aspartic acid + Adenosine triphosphate => Adenosine diphosphate + L-Aspartyl-4-phosphate + ADP

Metabolites:
Adenosine triphosphate; ADP; L-Aspartic acid; L-Aspartyl-4-phosphate

Gene Ontology:
Function: amino acid binding; aspartate kinase activity; binding; carboxylic acid binding; catalytic activity; phosphotransferase activity, carboxyl group as acceptor; transferase activity; transferase activity, transferring phosphorus-containing groups
Process: biosynthetic process; cellular amino acid and derivative metabolic process; cellular amino acid biosynthetic process; cellular amino acid metabolic process; cellular metabolic process; metabolic process

References:
PMID 8265357, PMID 9278503, PMID 3003049, PMID 6312411, PMID 16738553, PMID 16905770, PMID 14623187